Lipid IV(A) biosynthesis in Rhodopseudomonas palustris (strain ATCC BAA-98 / CGA009)

Class: Glycolipid biosynthesis

Sub-pathway: lipid IV(A) from (3R)-3-hydroxytetradecanoyl-[acyl-carrier-protein] and UDP-N-acetyl-alpha-D-glucosamine
Step 6 of 6: Tetraacyldisaccharide 4'-kinase, gene lpxK (RPA1159), UniProt Q6NAM5, EC 2.7.1.130
  a lipid A disaccharide + ATP = a lipid IVA + ADP + H(+) [RHEA:67840]
  Function: Transfers the gamma-phosphate of ATP to the 4'-position of a tetraacyldisaccharide 1-phosphate intermediate (termed DS-1-P) to form tetraacyldisaccharide 1,4'-bis-phosphate (lipid IVA).
  Evidence for the pathway: by sequence model
